Reaction: O2 + 2-Hydroxycaproate <-> H2O2 + 2-Oxohexanoate (SABIO-RK)

Rattus norvegicus: (S)-2-hydroxy-acid oxidase (EC 1.1.3.15), Hao2 (Q07523). Source: Rat kidney L-alpha-hydroxy acid oxidase: isolation of enzyme with one flavine coenzyme per two subunits (PMID 1148170).
  - O2 + 2-Hydroxycaproate => H2O2 + 2-Oxohexanoate; tissue kidney; rate law Michaelis-Menten; pH 8.4, 25 °C; Km(2-Hydroxycaproate) 0.0032 M, Vmax 7.383e-06 mol s^-1 g^-1
Rattus norvegicus: (S)-2-hydroxy-acid oxidase (EC 1.1.3.15), Hao2 (Q07523). Source: Rat kidney L-2-hydroxyacid oxidase. Structural and mechanistic comparison with flavocytochrome b2 from baker's yeast (PMID 3061453).
  - 2-Hydroxycaproate + O2 => 2-Oxohexanoate + H2O2; tissue kidney; pH 7, 30 °C; Vmax 9.667e-05 ± 6.667e-06 katal g^-1, Km(2-Hydroxycaproate) 0.00025 ± 1e-05 M
  - 2-Hydroxycaproate + O2 => H2O2 + 2-Oxohexanoate; tissue kidney; pH 7.5, 30 °C; Vmax 9.667e-05 ± 6.667e-06 katal g^-1, Km(2-Hydroxycaproate) 0.00025 ± 1e-05 M